Reaction: Lipoamide + alpha-Ketovaline <-> CO2 + S-(2-Methylpropanoyl)-dihydrolipoamide (SABIO-RK)